NIT1 (SGD:S000001426)
Organism: Saccharomyces cerevisiae S288C
Type: Gene Ontology causal activity model

Annotated activities:
- NIT1 has no recorded biological process [GO_REF:0000015]
- NIT1 has nitrilase activity [PMID 10959838]
Other statements:
- NIT1 has no recorded location [GO_REF:0000015]